Pathway figure: Exosomal Micro-RNAs as Intercellular Communicators in Idiopathic Pulmonary Fibrosis
Paper: Exosomal Micro-RNAs as Intercellular Communicators in Idiopathic Pulmonary Fibrosis. María Cristina Negrete-García, et al. Int J Mol Sci. 2022 Oct;23(19):11047. PMC9569972, F1

Caption: Biogenesis and Exosomes-Uptake. 1. Formation of early endosomes from the TGN and EVs-uptake. 2. Formation of MVB through ESCRT-dependent and independent methods. 3. Different pathways of ILV inside of the parent cell: degradation by lysosome or secretion to extracellular space. 4. Recognition of EVs by receptor cell and internalization through different means. 5. Fate of internalized EVs: release of cargo into a recipient cell to induce effect, degradation through the lysosome pathway, or recycling to repeat the cycle. EVs: extracellular vesicles; ILV: intraluminal vesicles; MVB: multivesicular body; RAB: ras related in brain GTPase; TGN: trans golgi network.
